Curated chemical-gene interactions, Comparative Toxicogenomics Database
Organism: organism not stated

Interactions in context:
- the compound inhibits the reaction [1-hydroxyethyl radical results in decreased activity of CAT protein] (PMID 10600175)

Compound: Propyl Gallate (MeSH D011435)
